Pathway figure: Promise(s) of mesenchymal stem cell therapy in averting preclinical diabetes: lessons from in vivo and in vitro model systems
Paper: The promise(s) of mesenchymal stem cell therapy in averting preclinical diabetes: lessons from in vivo and in vitro model systems. Nagasuryaprasad Kotikalapudi, et al. Sci Rep. 2021;11:16983. PMC8379204, F6

Caption: Schematic representation of Human Placental Mesenchymal Stem Cell Therapy in obesity-induced diabetes. Obesity-induced diabetes poses a major risk factor for the onset of metabolic syndrome with allied complications. White Adipose Tissues (WAT) show an altered dynamic of glucose and energy homeostasis under Ob-T2D conditions. P-MSCs therapy effectively re-establishes the dysregulated cytokines, activates the PI3K-Akt pathway, upregulates Glut4 expression, with enhanced glucose uptake and glycolysis in the WNIN/GR-Ob (Ob-T2D) rats.
